ADCYAP1: pathway-derived functional interactions
Reactome functional interaction network. Organism: Homo sapiens.

- ADCYAP1 is acted on by [catalysis, same complex, shared input] GNAS, GNB1, GNG2.
- ADCYAP1 is acted on by [catalysis, shared input] ADORA2B.
- ADCYAP1 is acted on by [expression control] REST.
- ADCYAP1 is functionally linked, without direction, to [same complex, shared input] ADCYAP1R1, NTRK1, NTRK2.